Organism: Rattus norvegicus
Source: CORUM 5.0

Subunits:
Cacna1a
Kcnma1

Complex: BKCA alpha-Cav2.1 channel complex